4-vinylcyclohexene
Rattus norvegicus, Comparative Toxicogenomics Database, MeSH C013733

4-vinylcyclohexene results in increased expression of mRNA:
- Ahr (PMID 15710172)

4-vinylcyclohexene results in increased expression of protein:
- Ahr (PMID 15710172)

4-vinylcyclohexene results in increased activity of protein:
- Casp3 (PMID 15710172)

Interactions in context:
- CYP2B1 protein results in increased metabolism of 4-vinylcyclohexene (PMID 11368546)
- [CYP2B1 protein results in increased metabolism of 4-vinylcyclohexene] which results in increased abundance of 1,2-epoxy-4-vinylcyclohexane (PMID 11368546)
- CYP2E1 protein results in increased metabolism of 4-vinylcyclohexene (PMID 11368546)
- [CYP2E1 protein results in increased metabolism of 4-vinylcyclohexene] which results in increased abundance of 1,2-epoxy-4-vinylcyclohexane (PMID 11368546)
